Pathway figure: Examples of natural products containing C5N (shaded)
Paper: A Three Enzyme Pathway for 2-Amino-3-Hydroxycyclopent-2-Enone Formation and Incorporation in Natural Product Biosynthesis. Wenjun Zhang, et al. J Am Chem Soc. ;132(18):6402-6411. PMC2866186, F1

Caption: Examples of natural products containing C5N (shaded). Candidate ORFs and a putative biosynthetic pathway for C5N formation during ECO-02301 biosynthesis are boxed. ALAS: 5-aminolevulinate synthase, ACL: acyl-CoA ligase, AMS: amide synthetase.
